MNXR168742: reaction in the MetaNetX namespace

Reaction: AH2 + 15-demethylaclacinomycin T + O2 = CO2 + 10-decarboxymethylaclacinomycin T + A + H2O
Not balanced or not checked.
Compounds:
- AH2 (MNXM1105763; chebi:17499), H4*, charge 0, SMILES [H][*]([H])([H])[H]
- 15-demethylaclacinomycin T (MNXM145799; chebi:74354), C29H33NO10, charge 0, SMILES CC[C@@]1(O)C[C@H](O[C@H]2C[C@H]([NH+](C)C)[C@H](O)[C@H](C)O2)C2=C(C=C3C(=O)C4=C(C(=O)C3=C2O)C(O)=CC=C4)[C@H]1C(=O)[O-]
- O2 (MNXM735438; chebi:15379), O2, charge 0, SMILES O=O
- CO2 (MNXM13; chebi:16526), CO2, charge 0, SMILES O=C=O
- 10-decarboxymethylaclacinomycin T (MNXM146485; chebi:85430), C28H33NO9, charge 0, SMILES CC[C@@]1(O)C[C@H](O[C@H]2C[C@H]([NH+](C)C)[C@H](O)[C@H](C)O2)C2=C(C=C3C(=O)C4=C(C(=O)C3=C2[O-])C(O)=CC=C4)[C@H]1O
- A (MNXM35; chebi:13193), H4*, charge 0, SMILES [H][*]([H])([H])[H]
- H2O (WATER; mnx:WATER), H2O, charge 0, SMILES [H]O[H]

The same reaction in each source database:
- Rhea 45800: 15-demethylaclacinomycin T + AH2 + O2 = 10-decarboxymethylaclacinomycin T + A + CO2 + H2O
